Regulated operon: ysnD
Organism: Bacillus subtilis 168
Source: DBTBS 4.1

Genes
Genes Synonyms Direction Genome position Function COG ID
ysnD
+ 2897788..2898123

 

Operon evidence: Genome analysis
Reference: Kuwana R, et al. (2002)

Promoters

Binding factor Regulation Location Absolute position Binding seq.(cis-element) Experimental evidence
SigE Promoter ND ND ND Kuwana R, et al. (2002): SDS-PAGE, RG
SigK Promoter -37:+9 2897725..2897770 ATAGGCACTTCTCTTGTTCCCTCGGCATACATTAATGATATCTTGC Eichenberger P, et al. (2004): Race-PCR

Terminator

Terminator sequence Absolute position Position from stop codon Free energy [kcal/mol] Downstream of
TTAAAGAATACCACAAGGGCCGAACATCTATTGCGGTCCTTTTATTGTTTTAAA
                >>>>>>           <<<<<<
2898136..2898158
13..35
-9.9
ysnD
